ModelSEED biochemistry: EC 2.7.8 (part 3 of 3)

262 reactions.

Adenosylcobinamide-GDP + 5-methoxy-6-methylbenzimidazole ribotide phosphate <=> 2 H+ + GMP + 5-methoxy-6-methylbenzimidazolyl cobamide 5'-phosphate
  unnamed reaction, rxn42470; EC 2.7.8.26; MetaCyc RXN-19305; not balanced as written (MI:-:3/H:1)
Ceramide + Lecithin <=> Sphingomyelin + 1,2-Diacyl-sn-glycerol
  ceramide:phosphatidylcholine cholinephosphotransferase, rxn14381; EC 2.7.8.27; KEGG R08969; MetaCyc RXN-15211
Lecithin + Ceramides <=> 1,2-Diacyl-sn-glycerol + Sphingomyelins
  SMS1, rxn17724; EC 2.7.8.27; MetaCyc 2.7.8.27-RXN; also called SM synthase; SMS2; ceramide:phosphatidylcholine cholinephosphotransferase; sphingomyelin synthase
7,8-didemethyl-8-hydroxy-5-deazariboflavin + lactyl-(2)-diphospho-(5')-guanosine <=> H+ + GMP + Coenzyme F420-0
  (2S)-lactyl-2-diphospho-5'-guanosine:7,8-didemethyl-8-hydroxy-5-deazariboflavin lactylphosphotransferase, rxn16235; EC 2.7.8.28; KEGG R09398; MetaCyc RXN-21089, RXN-8078; Rhea 63444, 63445, 63446, 63447; also called (2S)-lactyl-2-diphospho-5'-guanosine:7,8-didemethyl-8-hydroxy-5-deazariboflavin 2-phospho-L-lactate transferase; 2-phospho-L-lactate transferase; CofD; LPPG:7,8-didemethyl-8-hydroxy-5-deazariboflavin 2-phospho-L-lactate transferase
L-Serine + Phosphatidylethanolamine <=> Aminoethanol + ps_BS
  L-1-phosphatidylethanolamine:L-serine phosphatidyltransferase, rxn07254; EC 2.7.8.29; KEGG R07376
L-Serine + L-1-PHOSPHATIDYL-ETHANOLAMINE <=> Aminoethanol + L-1-PHOSPHATIDYL-SERINE
  L-serine-phosphatidylethanolamine phosphatidyltransferase, rxn23676; EC 2.7.8.29; MetaCyc RXN-1382; also called L-1-phosphatidylethanolamine:L-serine phosphatidyltransferase; PTDSS2 (gene name); phosphatidylserine synthase 2; serine-exchange enzyme II
L-Serine + 1-Hexadecanoyl-2-(9Z-octadecenoyl)-sn-glycero-3-phosphoethanolamine <=> Aminoethanol + 1-Hexadecanoyl-2-(9Z-octadecenoyl)-sn-glycero-3-phosphoserine
  L-serine-phosphatidylethanolamine phosphatidyltransferase, rxn23677; EC 2.7.8.29; MetaCyc RXN-1382; Rhea 41484, 41485, 41486, 41487; also called L-1-phosphatidylethanolamine:L-serine phosphatidyltransferase; PTDSS2 (gene name); phosphatidylserine synthase 2; serine-exchange enzyme II
L-Serine + 1-16:0-2-18:2-phosphatidylethanolamine <=> Aminoethanol + 1-16:0-2-18:2-phosphatidylserine
  L-serine-phosphatidylethanolamine phosphatidyltransferase, rxn23678; EC 2.7.8.29; MetaCyc RXN-1382; also called L-1-phosphatidylethanolamine:L-serine phosphatidyltransferase; PTDSS2 (gene name); phosphatidylserine synthase 2; serine-exchange enzyme II
L-Serine + 1-16:0-2-18:3-phosphatidylethanolamine <=> Aminoethanol + 1-16:0-2-18:3-phosphatidylserine
  L-serine-phosphatidylethanolamine phosphatidyltransferase, rxn23679; EC 2.7.8.29; MetaCyc RXN-1382; also called L-1-phosphatidylethanolamine:L-serine phosphatidyltransferase; PTDSS2 (gene name); phosphatidylserine synthase 2; serine-exchange enzyme II
L-Serine + 1-(9Z-hexadecenoyl)-2-(9Z,12Z,15Z-octadecatrienoyl)-sn-glycero-3-phosphoethanolamine <=> Aminoethanol + 1-(9Z-hexadecenoyl)-2-(9Z,12Z,15Z-octadecatrienoyl)-sn-glycero-3-phosphoserine
  L-serine-phosphatidylethanolamine phosphatidyltransferase, rxn23680; EC 2.7.8.29; MetaCyc RXN-1382; also called L-1-phosphatidylethanolamine:L-serine phosphatidyltransferase; PTDSS2 (gene name); phosphatidylserine synthase 2; serine-exchange enzyme II
L-Serine + 1-18:0-2-18:1-phosphatidylethanolamine <=> Aminoethanol + 1-18:0-2-18:1-phosphatidylserine
  L-serine-phosphatidylethanolamine phosphatidyltransferase, rxn23681; EC 2.7.8.29; MetaCyc RXN-1382; Rhea 40795, 40796, 40797, 40798; also called L-1-phosphatidylethanolamine:L-serine phosphatidyltransferase; PTDSS2 (gene name); phosphatidylserine synthase 2; serine-exchange enzyme II
L-Serine + 1-18:0-2-18:2-phosphatidylethanolamine <=> Aminoethanol + 1-18:0-2-18:2-phosphatidylserine
  L-serine-phosphatidylethanolamine phosphatidyltransferase, rxn23682; EC 2.7.8.29; MetaCyc RXN-1382; also called L-1-phosphatidylethanolamine:L-serine phosphatidyltransferase; PTDSS2 (gene name); phosphatidylserine synthase 2; serine-exchange enzyme II
L-Serine + 1-18:0-2-18:3-phosphatidylethanolamine <=> Aminoethanol + 1-18:0-2-18:3-phosphatidylserine
  L-serine-phosphatidylethanolamine phosphatidyltransferase, rxn23683; EC 2.7.8.29; MetaCyc RXN-1382; also called L-1-phosphatidylethanolamine:L-serine phosphatidyltransferase; PTDSS2 (gene name); phosphatidylserine synthase 2; serine-exchange enzyme II
L-Serine + 1-(9Z-octadecenoyl)-2-(9Z,12Z-octadecadienoyl)-sn-glycero-3-phosphoethanolamine <=> Aminoethanol + 1-(9Z-octadecenoyl)-2-(9Z,12Z-octadecadienoyl)-sn-glycero-3-phosphoserine
  L-serine-phosphatidylethanolamine phosphatidyltransferase, rxn23684; EC 2.7.8.29; MetaCyc RXN-1382; also called L-1-phosphatidylethanolamine:L-serine phosphatidyltransferase; PTDSS2 (gene name); phosphatidylserine synthase 2; serine-exchange enzyme II
L-Serine + 1,2-(9Z,12Z,15Z-octadecatrienoyl)-sn-glycero-3-phosphoethanolamine <=> Aminoethanol + 1,2-(9Z,12Z,15Z-octadecatrienoyl)-sn-glycero-3-phosphoserine
  L-serine-phosphatidylethanolamine phosphatidyltransferase, rxn23685; EC 2.7.8.29; MetaCyc RXN-1382; also called L-1-phosphatidylethanolamine:L-serine phosphatidyltransferase; PTDSS2 (gene name); phosphatidylserine synthase 2; serine-exchange enzyme II
L-Serine + 1-20:0-2-18:2-phosphatidylethanolamine <=> Aminoethanol + 1-20:0-2-18:2-phosphatidylserine
  L-serine-phosphatidylethanolamine phosphatidyltransferase, rxn23686; EC 2.7.8.29; MetaCyc RXN-1382; also called L-1-phosphatidylethanolamine:L-serine phosphatidyltransferase; PTDSS2 (gene name); phosphatidylserine synthase 2; serine-exchange enzyme II
L-Serine + 1-(11Z-eicosenoyl)-2-(9Z,12Z-octadecadienoyl)-sn-glycero-3-phosphoethanolamine <=> Aminoethanol + 1-(11Z-eicosenoyl)-2-(9Z,12Z-octadecadienoyl)-sn-glycero-3-phosphoserine
  L-serine-phosphatidylethanolamine phosphatidyltransferase, rxn23687; EC 2.7.8.29; MetaCyc RXN-1382; also called L-1-phosphatidylethanolamine:L-serine phosphatidyltransferase; PTDSS2 (gene name); phosphatidylserine synthase 2; serine-exchange enzyme II
L-Serine + 1-20:0-2-18:3-phosphatidylethanolamine <=> Aminoethanol + 1-20:0-2-18:3-phosphatidylserine
  L-serine-phosphatidylethanolamine phosphatidyltransferase, rxn23688; EC 2.7.8.29; MetaCyc RXN-1382; also called L-1-phosphatidylethanolamine:L-serine phosphatidyltransferase; PTDSS2 (gene name); phosphatidylserine synthase 2; serine-exchange enzyme II
L-Serine + 1-(11Z-eicosenoyl)-2-(9Z,12Z,15Z-octadecatrienoyl)-sn-glycero-3-phosphoethanolamine <=> Aminoethanol + 1-(11Z-eicosenoyl)-2-(9Z,12Z,15Z-octadecadienoyl)-sn-glycero-3-phosphoserine
  L-serine-phosphatidylethanolamine phosphatidyltransferase, rxn23689; EC 2.7.8.29; MetaCyc RXN-1382; also called L-1-phosphatidylethanolamine:L-serine phosphatidyltransferase; PTDSS2 (gene name); phosphatidylserine synthase 2; serine-exchange enzyme II
L-Serine + 1-(11Z,14Z-eicosadienoyl)-2-(9Z,12Z-octadecadienoyl)-sn-glycero-3-phosphoethanolamine <=> Aminoethanol + 1-(11Z,14Z-eicosadienoyl)-2-(9Z,12Z-octadecatrienoyl)-sn-glycero-3-phosphoserine
  L-serine-phosphatidylethanolamine phosphatidyltransferase, rxn23690; EC 2.7.8.29; MetaCyc RXN-1382; also called L-1-phosphatidylethanolamine:L-serine phosphatidyltransferase; PTDSS2 (gene name); phosphatidylserine synthase 2; serine-exchange enzyme II
L-Serine + 1-(11Z,14Z-eicosadienoyl)-2-(9Z,12Z,15Z-octadecatrienoyl)-sn-glycero-3-phosphoethanolamine <=> Aminoethanol + 1-(11Z,14Z-eicosadienoyl)-2-(9Z,12Z,15Z-octadecadienoyl)-sn-glycero-3-phosphoserine
  L-serine-phosphatidylethanolamine phosphatidyltransferase, rxn23691; EC 2.7.8.29; MetaCyc RXN-1382; also called L-1-phosphatidylethanolamine:L-serine phosphatidyltransferase; PTDSS2 (gene name); phosphatidylserine synthase 2; serine-exchange enzyme II
L-Serine + 1-(11Z,14Z,17Z-eicosatrienoyl)-2-(9Z,12Z,15Z-octadecatrienoyl)-sn-glycero-3-phosphoethanolamine <=> Aminoethanol + 1-(11Z,14Z,17Z-eicosatrienoyl)-2-(9Z,12Z,15Z-octadecadienoyl)-sn-glycero-3-phosphoserine
  L-serine-phosphatidylethanolamine phosphatidyltransferase, rxn23692; EC 2.7.8.29; MetaCyc RXN-1382; also called L-1-phosphatidylethanolamine:L-serine phosphatidyltransferase; PTDSS2 (gene name); phosphatidylserine synthase 2; serine-exchange enzyme II
L-Serine + 1-22:0-2-18:3-phosphatidylethanolamine <=> Aminoethanol + 1-22:0-2-18:3-phosphatidylserine
  L-serine-phosphatidylethanolamine phosphatidyltransferase, rxn23694; EC 2.7.8.29; MetaCyc RXN-1382; also called L-1-phosphatidylethanolamine:L-serine phosphatidyltransferase; PTDSS2 (gene name); phosphatidylserine synthase 2; serine-exchange enzyme II
L-Serine + 1-24:0-2-18:2-phosphatidylethanolamine <=> Aminoethanol + 1-24:0-2-18:2-phosphatidylserine
  L-serine-phosphatidylethanolamine phosphatidyltransferase, rxn23695; EC 2.7.8.29; MetaCyc RXN-1382; also called L-1-phosphatidylethanolamine:L-serine phosphatidyltransferase; PTDSS2 (gene name); phosphatidylserine synthase 2; serine-exchange enzyme II
L-Serine + 1-24:0-2-18:3-phosphatidylethanolamine <=> Aminoethanol + 1-24:0-2-18:3-phosphatidylserine
  L-serine-phosphatidylethanolamine phosphatidyltransferase, rxn23696; EC 2.7.8.29; MetaCyc RXN-1382; also called L-1-phosphatidylethanolamine:L-serine phosphatidyltransferase; PTDSS2 (gene name); phosphatidylserine synthase 2; serine-exchange enzyme II
L-Serine + 1-(15Z-tetracosenoyl)-2-(9Z,12Z-octadecadienoyl)-sn-glycero-3-phosphoethanolamine <=> Aminoethanol + 1-(15Z-tetracosenoyl)-2-(9Z,12Z-octadecadienoyl)-sn-glycero-3-phosphoserine
  L-serine-phosphatidylethanolamine phosphatidyltransferase, rxn23697; EC 2.7.8.29; MetaCyc RXN-1382; also called L-1-phosphatidylethanolamine:L-serine phosphatidyltransferase; PTDSS2 (gene name); phosphatidylserine synthase 2; serine-exchange enzyme II
L-Serine + 1-(15Z-tetracosenoyl)-2-(9Z,12Z,15Z-octadecatrienoyl)-sn-glycero-3-phosphoethanolamine <=> Aminoethanol + 1-(15Z-tetracosenoyl)-2-(9Z,12Z,15Z-octadecadienoyl)-sn-glycero-3-phosphoserine
  L-serine-phosphatidylethanolamine phosphatidyltransferase, rxn23698; EC 2.7.8.29; MetaCyc RXN-1382; also called L-1-phosphatidylethanolamine:L-serine phosphatidyltransferase; PTDSS2 (gene name); phosphatidylserine synthase 2; serine-exchange enzyme II
L-Serine + L-1-PHOSPHATIDYL-ETHANOLAMINE <=> Aminoethanol + L-1-PHOSPHATIDYL-SERINE
  L-serine-phosphatidylethanolamine phosphatidyltransferase, rxn23699; EC 2.7.8.29; MetaCyc RXN-1382; also called L-1-phosphatidylethanolamine:L-serine phosphatidyltransferase; PTDSS2 (gene name); phosphatidylserine synthase 2; serine-exchange enzyme II; obsolete duplicate of rxn23676
L-Serine + phosphatidylethanolamine (dioctadecanoyl, n-C18:0) <=> Aminoethanol + phosphatidylserine (dioctadecanoyl, n-C18:0)
  L-serine-phosphatidylethanolamine phosphatidyltransferase, rxn37192; EC 2.7.8.29; MetaCyc RXN-1382; also called L-1-phosphatidylethanolamine:L-serine phosphatidyltransferase; PTDSS2 (gene name); phosphatidylserine synthase 2; serine-exchange enzyme II
L-Serine + 1,2-dipalmitoyl-phosphatidyl-ethanolamine <=> Aminoethanol + 1,2-dipalmitoyl-phosphatidylserine
  L-serine-phosphatidylethanolamine phosphatidyltransferase, rxn37193; EC 2.7.8.29; MetaCyc RXN-1382; also called L-1-phosphatidylethanolamine:L-serine phosphatidyltransferase; PTDSS2 (gene name); phosphatidylserine synthase 2; serine-exchange enzyme II
L-Serine + phosphatidylethanolamine (dioctadecanoyl, n-C18:0) <=> Aminoethanol + phosphatidylserine (dioctadecanoyl, n-C18:0)
  L-serine-phosphatidylethanolamine phosphatidyltransferase, rxn37194; EC 2.7.8.29; MetaCyc RXN-1382; also called L-1-phosphatidylethanolamine:L-serine phosphatidyltransferase; PTDSS2 (gene name); phosphatidylserine synthase 2; serine-exchange enzyme II; obsolete duplicate of rxn37192
L-Serine + 1,2-dipalmitoyl-phosphatidyl-ethanolamine <=> Aminoethanol + 1,2-dipalmitoyl-phosphatidylserine
  L-serine-phosphatidylethanolamine phosphatidyltransferase, rxn37195; EC 2.7.8.29; MetaCyc RXN-1382; also called L-1-phosphatidylethanolamine:L-serine phosphatidyltransferase; PTDSS2 (gene name); phosphatidylserine synthase 2; serine-exchange enzyme II; obsolete duplicate of rxn37193
L-Serine + 1-Hexadecanoyl-2-(9Z-octadecenoyl)-sn-glycero-3-phosphoethanolamine <=> Aminoethanol + 1-Hexadecanoyl-2-(9Z-octadecenoyl)-sn-glycero-3-phosphoserine
  L-serine-phosphatidylethanolamine phosphatidyltransferase, rxn37196; EC 2.7.8.29; MetaCyc RXN-1382; Rhea 41484, 41485, 41486, 41487; also called L-1-phosphatidylethanolamine:L-serine phosphatidyltransferase; PTDSS2 (gene name); phosphatidylserine synthase 2; serine-exchange enzyme II; obsolete duplicate of rxn23677
L-Serine + 1-16:0-2-18:2-phosphatidylethanolamine <=> Aminoethanol + 1-16:0-2-18:2-phosphatidylserine
  L-serine-phosphatidylethanolamine phosphatidyltransferase, rxn37197; EC 2.7.8.29; MetaCyc RXN-1382; also called L-1-phosphatidylethanolamine:L-serine phosphatidyltransferase; PTDSS2 (gene name); phosphatidylserine synthase 2; serine-exchange enzyme II; obsolete duplicate of rxn23678
L-Serine + 1-16:0-2-18:3-phosphatidylethanolamine <=> Aminoethanol + 1-16:0-2-18:3-phosphatidylserine
  L-serine-phosphatidylethanolamine phosphatidyltransferase, rxn37198; EC 2.7.8.29; MetaCyc RXN-1382; also called L-1-phosphatidylethanolamine:L-serine phosphatidyltransferase; PTDSS2 (gene name); phosphatidylserine synthase 2; serine-exchange enzyme II; obsolete duplicate of rxn23679
L-Serine + 1-(9Z-hexadecenoyl)-2-(9Z,12Z,15Z-octadecatrienoyl)-sn-glycero-3-phosphoethanolamine <=> Aminoethanol + 1-(9Z-hexadecenoyl)-2-(9Z,12Z,15Z-octadecatrienoyl)-sn-glycero-3-phosphoserine
  L-serine-phosphatidylethanolamine phosphatidyltransferase, rxn37199; EC 2.7.8.29; MetaCyc RXN-1382; also called L-1-phosphatidylethanolamine:L-serine phosphatidyltransferase; PTDSS2 (gene name); phosphatidylserine synthase 2; serine-exchange enzyme II; obsolete duplicate of rxn23680
L-Serine + 1-18:0-2-18:1-phosphatidylethanolamine <=> Aminoethanol + 1-18:0-2-18:1-phosphatidylserine
  L-serine-phosphatidylethanolamine phosphatidyltransferase, rxn37200; EC 2.7.8.29; MetaCyc RXN-1382; Rhea 40795, 40796, 40797, 40798; also called L-1-phosphatidylethanolamine:L-serine phosphatidyltransferase; PTDSS2 (gene name); phosphatidylserine synthase 2; serine-exchange enzyme II; obsolete duplicate of rxn23681
L-Serine + 1-18:0-2-18:2-phosphatidylethanolamine <=> Aminoethanol + 1-18:0-2-18:2-phosphatidylserine
  L-serine-phosphatidylethanolamine phosphatidyltransferase, rxn37201; EC 2.7.8.29; MetaCyc RXN-1382; also called L-1-phosphatidylethanolamine:L-serine phosphatidyltransferase; PTDSS2 (gene name); phosphatidylserine synthase 2; serine-exchange enzyme II; obsolete duplicate of rxn23682
L-Serine + 1-18:0-2-18:3-phosphatidylethanolamine <=> Aminoethanol + 1-18:0-2-18:3-phosphatidylserine
  L-serine-phosphatidylethanolamine phosphatidyltransferase, rxn37202; EC 2.7.8.29; MetaCyc RXN-1382; also called L-1-phosphatidylethanolamine:L-serine phosphatidyltransferase; PTDSS2 (gene name); phosphatidylserine synthase 2; serine-exchange enzyme II; obsolete duplicate of rxn23683
L-Serine + 1-(9Z-octadecenoyl)-2-(9Z,12Z-octadecadienoyl)-sn-glycero-3-phosphoethanolamine <=> Aminoethanol + 1-(9Z-octadecenoyl)-2-(9Z,12Z-octadecadienoyl)-sn-glycero-3-phosphoserine
  L-serine-phosphatidylethanolamine phosphatidyltransferase, rxn37203; EC 2.7.8.29; MetaCyc RXN-1382; also called L-1-phosphatidylethanolamine:L-serine phosphatidyltransferase; PTDSS2 (gene name); phosphatidylserine synthase 2; serine-exchange enzyme II; obsolete duplicate of rxn23684
L-Serine + 1,2-(9Z,12Z,15Z-octadecatrienoyl)-sn-glycero-3-phosphoethanolamine <=> Aminoethanol + 1,2-(9Z,12Z,15Z-octadecatrienoyl)-sn-glycero-3-phosphoserine
  L-serine-phosphatidylethanolamine phosphatidyltransferase, rxn37204; EC 2.7.8.29; MetaCyc RXN-1382; also called L-1-phosphatidylethanolamine:L-serine phosphatidyltransferase; PTDSS2 (gene name); phosphatidylserine synthase 2; serine-exchange enzyme II; obsolete duplicate of rxn23685
L-Serine + 1-20:0-2-18:2-phosphatidylethanolamine <=> Aminoethanol + 1-20:0-2-18:2-phosphatidylserine
  L-serine-phosphatidylethanolamine phosphatidyltransferase, rxn37205; EC 2.7.8.29; MetaCyc RXN-1382; also called L-1-phosphatidylethanolamine:L-serine phosphatidyltransferase; PTDSS2 (gene name); phosphatidylserine synthase 2; serine-exchange enzyme II; obsolete duplicate of rxn23686
L-Serine + 1-(11Z-eicosenoyl)-2-(9Z,12Z-octadecadienoyl)-sn-glycero-3-phosphoethanolamine <=> Aminoethanol + 1-(11Z-eicosenoyl)-2-(9Z,12Z-octadecadienoyl)-sn-glycero-3-phosphoserine
  L-serine-phosphatidylethanolamine phosphatidyltransferase, rxn37206; EC 2.7.8.29; MetaCyc RXN-1382; also called L-1-phosphatidylethanolamine:L-serine phosphatidyltransferase; PTDSS2 (gene name); phosphatidylserine synthase 2; serine-exchange enzyme II; obsolete duplicate of rxn23687
L-Serine + 1-20:0-2-18:3-phosphatidylethanolamine <=> Aminoethanol + 1-20:0-2-18:3-phosphatidylserine
  L-serine-phosphatidylethanolamine phosphatidyltransferase, rxn37207; EC 2.7.8.29; MetaCyc RXN-1382; also called L-1-phosphatidylethanolamine:L-serine phosphatidyltransferase; PTDSS2 (gene name); phosphatidylserine synthase 2; serine-exchange enzyme II; obsolete duplicate of rxn23688
L-Serine + 1-(11Z-eicosenoyl)-2-(9Z,12Z,15Z-octadecatrienoyl)-sn-glycero-3-phosphoethanolamine <=> Aminoethanol + 1-(11Z-eicosenoyl)-2-(9Z,12Z,15Z-octadecadienoyl)-sn-glycero-3-phosphoserine
  L-serine-phosphatidylethanolamine phosphatidyltransferase, rxn37208; EC 2.7.8.29; MetaCyc RXN-1382; also called L-1-phosphatidylethanolamine:L-serine phosphatidyltransferase; PTDSS2 (gene name); phosphatidylserine synthase 2; serine-exchange enzyme II; obsolete duplicate of rxn23689
L-Serine + 1-(11Z,14Z-eicosadienoyl)-2-(9Z,12Z-octadecadienoyl)-sn-glycero-3-phosphoethanolamine <=> Aminoethanol + 1-(11Z,14Z-eicosadienoyl)-2-(9Z,12Z-octadecatrienoyl)-sn-glycero-3-phosphoserine
  L-serine-phosphatidylethanolamine phosphatidyltransferase, rxn37209; EC 2.7.8.29; MetaCyc RXN-1382; also called L-1-phosphatidylethanolamine:L-serine phosphatidyltransferase; PTDSS2 (gene name); phosphatidylserine synthase 2; serine-exchange enzyme II; obsolete duplicate of rxn23690
L-Serine + 1-(11Z,14Z-eicosadienoyl)-2-(9Z,12Z,15Z-octadecatrienoyl)-sn-glycero-3-phosphoethanolamine <=> Aminoethanol + 1-(11Z,14Z-eicosadienoyl)-2-(9Z,12Z,15Z-octadecadienoyl)-sn-glycero-3-phosphoserine
  L-serine-phosphatidylethanolamine phosphatidyltransferase, rxn37210; EC 2.7.8.29; MetaCyc RXN-1382; also called L-1-phosphatidylethanolamine:L-serine phosphatidyltransferase; PTDSS2 (gene name); phosphatidylserine synthase 2; serine-exchange enzyme II; obsolete duplicate of rxn23691
L-Serine + 1-(11Z,14Z,17Z-eicosatrienoyl)-2-(9Z,12Z,15Z-octadecatrienoyl)-sn-glycero-3-phosphoethanolamine <=> Aminoethanol + 1-(11Z,14Z,17Z-eicosatrienoyl)-2-(9Z,12Z,15Z-octadecadienoyl)-sn-glycero-3-phosphoserine
  L-serine-phosphatidylethanolamine phosphatidyltransferase, rxn37211; EC 2.7.8.29; MetaCyc RXN-1382; also called L-1-phosphatidylethanolamine:L-serine phosphatidyltransferase; PTDSS2 (gene name); phosphatidylserine synthase 2; serine-exchange enzyme II; obsolete duplicate of rxn23692
L-Serine + 1-22:0-2-18:3-phosphatidylethanolamine <=> Aminoethanol + 1-22:0-2-18:3-phosphatidylserine
  L-serine-phosphatidylethanolamine phosphatidyltransferase, rxn37212; EC 2.7.8.29; MetaCyc RXN-1382; also called L-1-phosphatidylethanolamine:L-serine phosphatidyltransferase; PTDSS2 (gene name); phosphatidylserine synthase 2; serine-exchange enzyme II; obsolete duplicate of rxn23694
L-Serine + 1-24:0-2-18:2-phosphatidylethanolamine <=> Aminoethanol + 1-24:0-2-18:2-phosphatidylserine
  L-serine-phosphatidylethanolamine phosphatidyltransferase, rxn37213; EC 2.7.8.29; MetaCyc RXN-1382; also called L-1-phosphatidylethanolamine:L-serine phosphatidyltransferase; PTDSS2 (gene name); phosphatidylserine synthase 2; serine-exchange enzyme II; obsolete duplicate of rxn23695
L-Serine + 1-24:0-2-18:3-phosphatidylethanolamine <=> Aminoethanol + 1-24:0-2-18:3-phosphatidylserine
  L-serine-phosphatidylethanolamine phosphatidyltransferase, rxn37214; EC 2.7.8.29; MetaCyc RXN-1382; also called L-1-phosphatidylethanolamine:L-serine phosphatidyltransferase; PTDSS2 (gene name); phosphatidylserine synthase 2; serine-exchange enzyme II; obsolete duplicate of rxn23696
L-Serine + 1-(15Z-tetracosenoyl)-2-(9Z,12Z-octadecadienoyl)-sn-glycero-3-phosphoethanolamine <=> Aminoethanol + 1-(15Z-tetracosenoyl)-2-(9Z,12Z-octadecadienoyl)-sn-glycero-3-phosphoserine
  L-serine-phosphatidylethanolamine phosphatidyltransferase, rxn37215; EC 2.7.8.29; MetaCyc RXN-1382; also called L-1-phosphatidylethanolamine:L-serine phosphatidyltransferase; PTDSS2 (gene name); phosphatidylserine synthase 2; serine-exchange enzyme II; obsolete duplicate of rxn23697
L-Serine + 1-(15Z-tetracosenoyl)-2-(9Z,12Z,15Z-octadecatrienoyl)-sn-glycero-3-phosphoethanolamine <=> Aminoethanol + 1-(15Z-tetracosenoyl)-2-(9Z,12Z,15Z-octadecadienoyl)-sn-glycero-3-phosphoserine
  L-serine-phosphatidylethanolamine phosphatidyltransferase, rxn37216; EC 2.7.8.29; MetaCyc RXN-1382; also called L-1-phosphatidylethanolamine:L-serine phosphatidyltransferase; PTDSS2 (gene name); phosphatidylserine synthase 2; serine-exchange enzyme II; obsolete duplicate of rxn23698
UDP-glucose + di-trans,poly-cis-Undecaprenyl phosphate <=> UMP + alpha-D-Glucopyranosyl-diphospho-ditrans,octacis-undecaprenol
  UDP-glucose:ditrans,octacis-undecaprenyl-phosphate glucose phosphotransferase, rxn16485; EC 2.7.8.31; dG'0 -2.5 +/- 1.7 kcal/mol (dGPredictor); KEGG R09641; Rhea 28126, 28127, 28128, 28129
di-trans,poly-cis-Undecaprenyl phosphate + UDP-GLUCOSE <=> UMP + alpha-D-glucopyranosyl-diphosphoundecaprenol
  GumD, rxn22138; EC 2.7.8.31; MetaCyc RXN-11791; also called UDP-glucose:ditrans,octacis-undecaprenyl-phosphate glucose phosphotransferase; undecaprenyl-phosphate glucose phosphotransferase; undecaprenylphosphate glucosylphosphate transferase
UDP-glucose + di-trans,poly-cis-Undecaprenyl phosphate <=> UMP + alpha-D-glucopyranosyl-diphosphoundecaprenol
  GumD, rxn37093; EC 2.7.8.31; MetaCyc RXN-11791; also called UDP-glucose:ditrans,octacis-undecaprenyl-phosphate glucose phosphotransferase; undecaprenyl-phosphate glucose phosphotransferase; undecaprenylphosphate glucosylphosphate transferase
UDP-xylose + 3-O-alpha-D-Mannopyranosyl-alpha-D-mannopyranose <=> H+ + UMP + 3-O-(6-O-alpha-D-Xylosylphospho-alpha-D-mannopyranosyl)-alpha-D-mannopyranose
  UDP-D-xylose:3-O-alpha-D-mannopyranosyl-alpha-D-mannopyranose xylosylphosphotransferase, rxn16486; EC 2.7.8.32; KEGG R09642; MetaCyc RXN-11812; Rhea 28262, 28263, 28264, 28265; also called 3-O-alpha-D-mannopyranosyl-alpha-D-mannopyranose xylosylphosphotransferase; XPT1
UDP-N-acetylglucosamine + Undecaprenylphosphate <=> UMP + Undecaprenyl diphospho N-acetyl-glucosamine
  UDP-N-acetyl-D-glucosamine:undecaprenyl-phosphate N-acetyl-D-glucosamine phosphotransferase, rxn08040; EC 2.7.8.33; KEGG R08856; MetaCyc GLCNACPTRANS-RXN; BiGG ACGAMT, GLCNACPPUNDs; also called GPT (ambiguous); GlcNAc-P-P-Und synthase; TagO; UDP-GIcNAc:undecaprenyl phosphate N-acetylglucosaminyl 1-P transferase
UDP-N-acetylglucosamine + di-trans,poly-cis-Undecaprenyl phosphate <=> UMP + Undecaprenyl diphospho N-acetyl-glucosamine
  WecA, rxn19774; EC 2.7.8.33; KEGG R08856; MetaCyc GLCNACPTRANS-RXN; Rhea 28090, 28091, 28092, 28093; also called GPT (ambiguous); GlcNAc-P-P-Und synthase; TagO; UDP-GIcNAc:undecaprenyl phosphate N-acetylglucosaminyl 1-P transferase
Inositol 3-phosphate + CDP-1L-myo-inositol <=> CMP + H+ + Bis(1L-myo-inositol)-3,1'-phosphate 1-phosphate
  CDP-1L-myo-inositol:1L-myo-inositol 1-phosphate myo-inositolphosphotransferase, rxn16513; EC 2.7.8.34; KEGG R09670; MetaCyc RXN-11879; Rhea 31327, 31328, 31329, 31330; also called CDP-L-myo-inositol myo-inositolphosphotransferase; CDP-inositol:inositol-1-phosphate transferase (bifunctional CTP:inositol-1-phosphate cytidylyltransferase/CDP-inositol:inositol-1-phosphate transferase (IPCT/DIPPS)); DIPPS (bifunctional CTP:inositol-1-phosphate cytidylyltransferase/CDP-inositol:inositol-1-phosphate transferase (IPCT/DIPPS))
UDP-N-acetylglucosamine + Decaprenol phosphate <=> UMP + N-Acetyl-alpha-D-glucosaminyl-diphospho-trans,octacis-decaprenol
  UDP-N-acetyl-alpha-D-glucosamine:trans,octacis-decaprenyl-phosphate N-acetylglucosaminephosphotransferase, rxn40029; EC 2.7.8.35; KEGG R10137
UDP-2,4-diacetamido-2,4,6-trideoxy-alpha-D-glucopyranose + tritrans,heptacis-Undecaprenyl phosphate <=> UMP + N,N'-diacetylbacillosaminyl-alpha1-diphospho-di-trans,octa-cis-undecaprenol
  UDP-N,N'-diacetylbacillosamine:tritrans,heptacis-undecaprenyl-phosphate N,N'-diacetylbacillosamine transferase, rxn40064; EC 2.7.8.36; KEGG R10184; MetaCyc RXN-13269; Rhea 34515, 34516, 34517, 34518
ATP + MePn => Adenine + RPnTP
  RXN0-6732.c, rxn26456; EC 2.7.8.37; KEGG R10185; MetaCyc RXN0-6732; Rhea 34679, 34680, 34681, 34682; also called ATP:methylphosphonate 5-triphosphoribosyltransferase
ATP + (acetamidomethyl)phosphonate => Adenine + 5-triphospho-alpha-D-ribosyl-1-(2-N-acetamidomethylphosphonate)
  unnamed reaction, rxn44549; EC 2.7.8.37; MetaCyc RXN-17954
L-Serine + CDP-2,3-bis-O-(geranylgeranyl)-sn-glycerol <=> CMP + H+ + archaetidylserine
  RXN-9996.c, rxn25971; EC 2.7.8.38; KEGG R10255; MetaCyc RXN-9996; Rhea 35439, 35440, 35441, 35442; also called CDP-2,3-bis-O-(geranylgeranyl)-sn-glycerol:L-serine 2,3-bis-O-(geranylgeranyl)-sn-glycerol phosphotransferase
L-Serine + CDP-2,3-bis-O-(phytanyl)-sn-glycerol <=> CMP + H+ + 2,3-O-phytanyl-sn-glycero-1-phosphoserine
  unnamed reaction, rxn41413; EC 2.7.8.38; MetaCyc RXN-14405; Rhea 37367, 37368, 37369, 37370
Inositol 3-phosphate + CDP-2,3-bis-(O-phytanyl)-sn-glycerol <=> CMP + H+ + 1-Archaetidyl-1D-myo-inositol 3-phosphate
  CDP-2,3-bis-(O-phytanyl)-sn-glycerol:1L-myo-inositol 1-phosphate 1-sn-archaetidyltransferase, rxn40258; EC 2.7.8.39; KEGG R10464
Inositol 3-phosphate + CDP-2,3-bis-O-(phytanyl)-sn-glycerol <=> CMP + H+ + 1-saturated archaetidyl-1D-myo-inositol 3-phosphate
  unnamed reaction, rxn44994; EC 2.7.8.39; MetaCyc RXN-14403; Rhea 36823, 36824, 36825, 36826
UDP-N-acetyl-D-galactosamine + di-trans,poly-cis-Undecaprenyl phosphate <=> UMP + N-Acetyl-alpha-D-galactosaminyl-diphospho-ditrans,octacis-undecaprenol
  UDP-N-acetyl-alpha-D-galactosamine:ditrans,octacis-undecaprenyl phosphate N-acetyl-D-galactosaminephosphotransferase, rxn40259; EC 2.7.8.40; KEGG R10465
di-trans,poly-cis-Undecaprenyl phosphate + UDP-GalNAc <=> UMP + N-Acetyl-alpha-D-galactosaminyl-diphospho-ditrans,octacis-undecaprenol
  unnamed reaction, rxn44193; EC 2.7.8.40; MetaCyc RXN-14571; Rhea 36787, 36788, 36789, 36790
CDPDIACYLGLYCEROL + L-1-PHOSPHATIDYL-GLYCEROL <=> CMP + H+ + CARDIOLIPIN
  RXN-8141.c, rxn24650; EC 2.7.8.41; MetaCyc RXN-8141
CDPDIACYLGLYCEROL + L-1-PHOSPHATIDYL-GLYCEROL <=> CMP + H+ + CARDIOLIPIN
  RXN-8141.m, rxn24651; EC 2.7.8.41; MetaCyc RXN-8141; obsolete duplicate of rxn24650
kdo2-lipid iva + L-1-PHOSPHATIDYL-ETHANOLAMINE <=> 1,2-Diacyl-sn-glycerol + phosphatidylethanolamine-KDO2-lipidA
  RXN0-4581.c, rxn26084; EC 2.7.8.42; MetaCyc RXN0-4581
kdo2-lipid iva + L-1-PHOSPHATIDYL-ETHANOLAMINE <=> 1,2-Diacyl-sn-glycerol + phosphatidylethanolamine-KDO2-lipidA
  RXN0-4581.p, rxn26085; EC 2.7.8.42; MetaCyc RXN0-4581; obsolete duplicate of rxn26084
H+ + L-1-PHOSPHATIDYL-ETHANOLAMINE + Lipid-A-1-2-aminoethyl-PP <=> 1,2-Diacyl-sn-glycerol + Lipid-A-1-4prime-2-aminoethyl-PP
  unnamed reaction, rxn43193; EC 2.7.8.43; MetaCyc RXN-16284
CDPglycerol + prenyl-P-P-GlcNAc-ManNAc-P-Gro <=> CMP + H+ + 4-O-[(2R)-glycerophospho]2-N-acetyl-beta-D-mannosaminyl-(1->4)-N-acetyl-alpha-D-glucosaminyl-diphospho-ditrans,octacis-undecaprenol
  unnamed reaction, rxn47269; EC 2.7.8.45; MetaCyc RXN-18006
CDP-ribitol + prenyl-P-P-GlcNAc-ManNAc-P-Gro <=> CMP + H+ + 4-O-[1-D-ribitylphospho-(2R)-1-glycerophospho]-N-acetyl-beta-D-mannosaminyl-(1->4)-N-acetyl-alpha-D-glucosaminyl-diphospho-ditrans,octacis-undecaprenol
  unnamed reaction, rxn41473; EC 2.7.8.46; MetaCyc RXN-18015
CDP-ribitol + 4-O-[1-D-ribitylphospho-(2R)-1-glycerophospho]-N-acetyl-beta-D-mannosaminyl-(1->4)-N-acetyl-alpha-D-glucosaminyl-diphospho-ditrans,octacis-undecaprenol <=> CMP + H+ + CPD-19308
  unnamed reaction, rxn43572; EC 2.7.8.47; MetaCyc RXN-18016; not balanced as written (MI:C:-5/H:-11/O:-8/P:-1/R:1|CI:1)